# Beta-hexosaminidase Amuc_0868 (gene (GENBANK) BETA-N-ACETYLHEXOSAMINIDASE, UniProt B2UQG6, HMDBP13967); also called Beta-N-acetylhexosaminidase Am0868

Organism: Akkermansia muciniphila ATCC BAA-835
EC: 3.2.1.52, 3.2.1.53
Specific function: Potentially capable of cleaving the specific glycoside linkages in the process of mucin degradation in human intestinal tract (Probable). Hydrolyzes chromogenic substrates pNP-beta-GlcNAc with high activity and pNP-beta-GalNAc to a lesser extent, but not pNP-beta-glucose or pNP-beta-galactose (PubMed:32819592).
Domains: Glyco_hydro_20 (PF00728), Glyco_hydro_20b (PF02838)

## Pathways
Amino sugar and nucleotide sugar metabolism (map00520); Other glycan degradation (map00511)

## Gene Ontology
Biological process: carbohydrate metabolic process
Molecular function: beta-N-acetylhexosaminidase activity; N-acetyl-beta-D-galactosaminidase activity

## References
PMID 21390229, PMID 32819592